Pathway figure: The Notch Signaling Pathway in Recovery of Cardiac Function after Myocardial Infarction
Paper: The Role of the Notch Signaling Pathway in Recovery of Cardiac Function after Myocardial Infarction. Olga Kachanova, et al. Int J Mol Sci. 2022 Oct;23(20):12509. PMC9604421, F5
Candidate Homo sapiens genes, from OCR of the figure and alias matching: IL6, CCL2, TNF, NOTCH1, NOTCH2, NOTCH3, NOTCH4, IL10, IL1RN, IL6R

Caption: Effects of Notch pathway in inflammatory response. Notch signaling promotes the acquisition of a pro-inflammatory M1-macrophage phenotype that secretes inflammatory mediators.
